Isoliquiritigenin inhibits colorectal cancer progression by targeting the FGFR4/FASN mediated lipid metabolism pathway
Isoliquiritigenin inhibits colorectal cancer progression by targeting the FGFR4/FASN mediated lipid metabolism pathway. Xiaohui Zhai, et al. J Cancer. 2025;16(14). PMC12595245, F5

Mechanism of isoliquiritigenin inhibits colorectal cancer progression by targeting the FGFR4/FASN pathway

Automatic matches of the figure's words to Homo sapiens gene names (unchecked): FASN, FGFR4, MTOR
